mocetinostat
Canis lupus familiaris, Comparative Toxicogenomics Database, MeSH C523184

Mocetinostat results in decreased expression of mRNA:
- ANK1, AP2M1, AP2S1, ATG4D, ATG7, BLOC1S1, BNIP1, CBY1, CHMP4B, CHMP5, CHMP6, COPB2, COPG1, DERL2, DNM1L, GPAA1, HPS4, HRC, KIF5B, LAMTOR1, LAMTOR2, MYPN, PEX19, SCAMP3, SFT2D1, SMTN, SNAPIN, SNX15, SNX17, STAM2, STX4, TFRC, TMED1, TMED2, TRIM54, TSG101, TTN, TUBA4A, TUBG1, USO1, VPS13B, VPS16, VPS26A, VPS29, VPS33A, VPS33B, VPS35, VPS41, VPS52, VTI1B (PMID 27255383)

Mocetinostat results in increased expression of mRNA:
- AKAP12, ANK3, AP3S1, ARF4, ATP1A1, BCAP29, CACNB3, CAMK1D, CASK, CAV1, CLTCL1, COPB1, DNAAF2, KCNK1, KCNMB4, KCNS3, KIF5A, KIF5C, MAL2, MICAL1, PPP3CA, RAB27A, RAB31, RAB3IP, RABEPK, SCN10A, SDCBP, SEC24B, SEC24D, SEC63, SNAP23, SNX16, SNX24, SNX7, SPTBN1, STON1, SYTL1, SYTL4, TUBB2B, VPS54 (PMID 27255383)

Effects on cell and tissue processes:
- mocetinostat affects regulation of ventricular cardiac muscle cell membrane repolarization, in Heart Ventricles (PMID 27255383)
